Succinate dehydrogenase [ubiquinone] flavoprotein subunit, mitochondrial (gene SDHA, UniProt P31039, BMDBP00339)

Organism: Bos taurus
Type: enzyme
EC: 1.3.5.1, 1.1.5.-
General function: Energy production and conversion
Specific function: Flavoprotein (FP) subunit of succinate dehydrogenase (SDH) that is involved in complex II of the mitochondrial electron transport chain and is responsible for transferring electrons from succinate to ubiquinone (coenzyme Q)

Pathways
Carbohydrate metabolism; Fumarate from succinate (eukaryal route): step 1/1; Tricarboxylic acid cycle

Associated metabolites
Succinic acid; Ubiquinol; FAD; QH2; Ubiquinone; Ubiquinol-6